Overview of the TOL network
The logic layout of the TOL network of Pseudomonas putida pWW0 plasmid stems from a metabolic amplifier motif (MAM) that optimizes biodegradation of m-xylene. Rafael Silva-Rocha, et al. BMC Syst Biol. 2011;5:191-191. PMC3253710, F1

Overview of the TOL network. At the metabolic level, m-xylene is first converted to 3-methylbenzoate (3 MBz) through the action of the enzymes encoded by the upper operon, and this intermediate compound is further metabolized into the TCA cycle by the activities born by the meta operon. In the sketch, XylR and XylS are transcriptional regulators while Pu, Pm, Ps and Pr are promoters. At the regulatory level, the master regulatory gene xylR is encoded in a location adjacent to the end of the meta operon and expressed from the Pr promoter (not to scale). The corresponding TF is produced in the so-called inactive form (XylRi). This protein changes to an active form (XylRa) when bound to the inducer m-xylene or its first intermediate 3-methylbenzyl alcohol (3 MBA, not shown). XylRa then activates both Pu and Ps, which triggers expression of the upper pathway and stimulates production of XylS respectively []. In the absence of m-xylene, this second regulator XylS is produced at low levels, and it changes from the inactive form XylSi to the transcriptionally proficient XylSa by binding to 3 MBz []. This XylSa form is able to induce meta pathway expression by activating Pm. But, concomitantly, high levels of XylS triggered by XylRa-mediated Ps activation can also induce Pm activity. This activation loop is formalized as an alternative XylS form (XylSh, for hyper-expressed XylS [])
